Bosentan
Rattus norvegicus, Comparative Toxicogenomics Database, MeSH D000077300

Bosentan results in increased expression of mRNA:
- Abcc2, Abcc3, Abcc4, Abcg5, Abcg8 (PMID 27765674)

Bosentan results in decreased activity of protein:
- Edn1, Edn3 (PMID 10961375)
- Abcb11 (PMID 11309550)

Bosentan results in decreased expression of mRNA:
- Abcb11, Slc10a1, Slco1a1 (PMID 27765674)

Bosentan metabolite results in decreased activity of protein:
- Abcb11 (PMID 11309550)

Bosentan results in decreased expression of protein:
- Edn1 (PMID 16431896)

Bosentan affects the activity of protein:
- Gata4 (PMID 21084678)

Interactions in context:
- Bosentan inhibits the reaction [Fluorouracil results in increased cleavage of CASP3 protein] (PMID 34800596)
- 3,5-dibromosalicylic acid inhibits the reaction [Bosentan inhibits the reaction [EDN1 protein binds to EDNRA protein]] (PMID 11093786)
- Bosentan binds to and results in decreased activity of EDN1 protein (PMID 10474778)
- Bosentan inhibits the reaction [EDN1 protein binds to EDNRA protein] (PMID 11093786)
- Bosentan inhibits the reaction [Monocrotaline results in increased expression of EDN1 mRNA] (PMID 20967148)
- Bosentan binds to and results in decreased activity of EDNRA protein (PMID 15964565)
- Bosentan inhibits the reaction [[sodium arsenite results in increased abundance of Arsenic] which results in increased activity of GPT protein] (PMID 33026618)
- Bosentan inhibits the reaction [Fluorouracil results in increased expression of MYD88 protein] (PMID 34800596)
- Bosentan inhibits the reaction [Fluorouracil results in decreased expression of NOS3 protein] (PMID 34800596)
- Bosentan inhibits the reaction [Fluorouracil results in increased expression of RELA protein] (PMID 34800596)
- Bosentan inhibits the reaction [Nitric Oxide Donors results in decreased expression of SFTPA1 mRNA] (PMID 15640287)
- Bosentan inhibits the reaction [Nitric Oxide results in decreased expression of SFTPA1 mRNA] (PMID 15640287)
- Bosentan inhibits the reaction [S-Nitroso-N-Acetylpenicillamine results in decreased expression of SFTPA1 mRNA] (PMID 15640287)
- Bosentan inhibits the reaction [Nitric Oxide Donors results in decreased expression of SFTPB mRNA] (PMID 15640287)
- Bosentan inhibits the reaction [Nitric Oxide results in decreased expression of SFTPB mRNA] (PMID 15640287)
- Bosentan inhibits the reaction [S-Nitroso-N-Acetylpenicillamine results in decreased expression of SFTPB mRNA] (PMID 15640287)
- Bosentan inhibits the reaction [Nitric Oxide Donors results in decreased expression of SFTPC mRNA] (PMID 15640287)
- Bosentan inhibits the reaction [Nitric Oxide results in decreased expression of SFTPC mRNA] (PMID 15640287)
- Bosentan inhibits the reaction [S-Nitroso-N-Acetylpenicillamine results in decreased expression of SFTPC mRNA] (PMID 15640287)
- [biochanin A results in decreased activity of SLCO1B1 protein] which results in decreased uptake of Bosentan (PMID 32259555)
- [hispidulin results in decreased activity of SLCO1B1 protein] which results in decreased uptake of Bosentan (PMID 32259555)
- [isoliquiritigenin results in decreased activity of SLCO1B1 protein] which results in decreased uptake of Bosentan (PMID 32259555)
- [kaempferol results in decreased activity of SLCO1B1 protein] which results in decreased uptake of Bosentan (PMID 32259555)
- [licochalcone A results in decreased activity of SLCO1B1 protein] which results in decreased uptake of Bosentan (PMID 32259555)
- [Luteolin results in decreased activity of SLCO1B1 protein] which results in decreased uptake of Bosentan (PMID 32259555)
- [sinensetin results in decreased activity of SLCO1B1 protein] which results in decreased uptake of Bosentan (PMID 32259555)
- SLCO1B1 protein results in increased uptake of Bosentan (PMID 32259555)
- Bosentan inhibits the reaction [Fluorouracil results in increased expression of TLR4 protein] (PMID 34800596)
- Bosentan inhibits the reaction [Fluorouracil results in increased expression of TNNI1 protein] (PMID 34800596)

Effects on cell and tissue processes:
- Bosentan inhibits the reaction [[sodium arsenite results in increased abundance of Arsenic] which results in increased alkaline phosphatase activity], in Serum (PMID 33026618)
- Bosentan inhibits the reaction [[[sodium arsenite results in increased abundance of Arsenic] which affects creatinine metabolic process] which results in increased abundance of Creatinine], in Serum (PMID 33026618)
- Bosentan inhibits the reaction [[Fluorouracil results in increased detection of oxidative stress] which results in increased abundance of Malondialdehyde], in Heart (PMID 34800596)
- Bosentan inhibits the reaction [Diatrizoate results in decreased glomerular filtration], in Kidney (PMID 7644626)
- Bosentan inhibits the reaction [iotrolan results in decreased glomerular filtration], in Kidney (PMID 7644626)
- Bosentan results in increased glomerular filtration, in Cardiovascular System (PMID 19812503)
- Bosentan inhibits the reaction [[Fluorouracil affects glutathione metabolic process] which results in decreased abundance of Glutathione], in Heart (PMID 34800596)
- Bosentan inhibits the reaction [[[sodium arsenite results in increased abundance of Arsenic] which affects glutathione metabolic process] which results in decreased abundance of Glutathione], in Kidney (PMID 33026618)
- Bosentan inhibits the reaction [[[sodium arsenite results in increased abundance of Arsenic] which affects glutathione metabolic process] which results in decreased abundance of Glutathione], in Liver (PMID 33026618)
- Bosentan inhibits the reaction [[sodium arsenite results in increased abundance of Arsenic] which results in increased L-aspartate:2-oxoglutarate aminotransferase activity], in Serum (PMID 33026618)
- Bosentan inhibits the reaction [Fluorouracil results in increased leukocyte migration involved in inflammatory response], in Myocardium (PMID 34800596)
- Bosentan inhibits the reaction [[[sodium arsenite results in increased abundance of Arsenic] which affects lipid catabolic process] which results in increased abundance of Thiobarbituric Acid Reactive Substances], in Kidney (PMID 33026618)
- Bosentan inhibits the reaction [[[sodium arsenite results in increased abundance of Arsenic] which affects lipid catabolic process] which results in increased abundance of Thiobarbituric Acid Reactive Substances], in Liver (PMID 33026618)
- Bosentan results in increased positive regulation of bile acid secretion, in Serum (PMID 32259555)
- licochalcone A inhibits the reaction [Bosentan results in increased positive regulation of bile acid secretion], in Serum (PMID 32259555)
- Luteolin inhibits the reaction [Bosentan results in increased positive regulation of bile acid secretion], in Serum (PMID 32259555)
- Bosentan affects regulation of blood pressure, in Cardiovascular System (PMID 11922906)
- [Bosentan co-treated with Losartan] results in decreased regulation of blood pressure, in Arteries (PMID 10796056)
- Bosentan inhibits the reaction [AGT protein results in increased regulation of blood pressure], in Cardiovascular System (PMID 8901827)
- Bosentan inhibits the reaction [Arginine Vasopressin results in increased regulation of blood pressure], in Cardiovascular System (PMID 9346328)
- Bosentan inhibits the reaction [[Desoxycorticosterone Acetate co-treated with Sodium Chloride, Dietary] results in increased regulation of blood pressure], in Cardiovascular System (PMID 7721389)
- Bosentan inhibits the reaction [EDN1 protein results in increased regulation of blood pressure], in Cardiovascular System (PMID 10474778)
- Bosentan inhibits the reaction [Fructose results in increased regulation of blood pressure], in Cardiovascular System (PMID 10703878)
- Bosentan inhibits the reaction [Losartan results in decreased regulation of blood pressure], in Cardiovascular System (PMID 10796056)
- Bosentan results in decreased regulation of blood pressure, in Cardiovascular System (PMID 19812503, 7828305, 8572876)
- Bosentan affects regulation of organ growth, in Parathyroid Glands (PMID 16431896)
- Bosentan inhibits the reaction [Fructose results in increased regulation of organ growth], in Kidney Glomerulus (PMID 10703878)
- Bosentan inhibits the reaction [[sodium arsenite results in increased abundance of Arsenic] which results in increased superoxide anion generation], in Kidney (PMID 33026618)
- Bosentan inhibits the reaction [[sodium arsenite results in increased abundance of Arsenic] which results in increased superoxide anion generation], in Liver (PMID 33026618)
- Bosentan inhibits the reaction [[[sodium arsenite results in increased abundance of Arsenic] which affects urate metabolic process] which results in increased abundance of Uric Acid], in Serum (PMID 33026618)
- Bosentan inhibits the reaction [[[sodium arsenite results in increased abundance of Arsenic] which affects urea metabolic process] which results in increased abundance of Urea], in Serum (PMID 33026618)
- Bosentan inhibits the reaction [EDN1 protein results in increased vasoconstriction], in Lung (PMID 10961375)
- Bosentan inhibits the reaction [EDN1 protein results in increased vasoconstriction], in Pulmonary Artery (PMID 34478853)
- Bosentan inhibits the reaction [Oxygen deficiency promotes the reaction [EDN1 protein results in increased vasoconstriction]], in Pulmonary Artery (PMID 34478853)
- Bosentan inhibits the reaction [sovateltide results in increased vasoconstriction], in Lung (PMID 10961375)
- Bosentan results in increased vasodilation, in Kidney (PMID 11922906)
